Pathway figure: SOX9 is downstream effector of ERG and AR in TMPRSS2:ERG fusion-positive PCa
Paper: Androgen receptor functions in castration-resistant prostate cancer and mechanisms of resistance to new agents targeting the androgen axis. X Yuan, et al. Oncogene. ;33(22):2815-2825. PMC4890635, F3
Candidate Homo sapiens genes, from OCR of the figure and alias matching: CTNNB1, AR, SOX9, FOXA1, ERG
Candidate Mus musculus genes, from OCR of the figure and alias matching: Ctnnb1, Ar, Sox9, Foxa1, Erg

Caption: SOX9 is downstream effector of ERG and AR in TMPRSS2:ERG fusion-positive PCa. SOX9 expression can be stimulated by extracellular signals including FGFs and HGF (mediated by their receptors and downstream ERK), and by WNTs though the canonical WNT/β-catenin pathway. AR in fusion-negative cells binds weakly to a site 5′ of the SOX9 gene (S1 site) and can weakly repress basal SOX9 expression (possibly by displacing positive transcription factors). In fusion-positive cells, ERG binds to a cryptic ARE 3′ of the SOX9 gene, with subsequent binding of FOXA1 and strong androgen-stimulated SOX9 expression.
